# PPP1R8
Type: protein
Organism: Homo sapiens
Identifier: Q12972
Protein name: Nuclear inhibitor of protein phosphatase 1

Targets:
1. PPP1R8 up-regulates the activity of EZH2 by binding; target modified by phosphorylation:Thr416. PMID 23241245
2. PPP1R8 down-regulates the activity of PP1 (protein family) by binding. PMID 1322907
3. PPP1R8 down-regulates the activity of PPP1CA by binding. PMID 1322907